SCF E3 ubiquitin ligase complex, FBXO31 variant
Organism: Homo sapiens
Complex Portal accession: CPX-7971
Also called: SCF-FBXO31 complex; CRL1-FBXO31 complex; SCF-FBX31 complex
Assembly: Heterotetramer

E3 ubiquitin ligase which catalyzes the transfer of ubiquitin from an E2 enzyme to a substrate bound to a substrate receptor by promoting the formation of an isopeptide bond between the Ub carboxy-terminus and specific lysine side chains on the substrate. SCF-FBXO31 target proteins include the phospholipid hydroperoxide glutathione peroxidase (P36969) thus regulating ferroptosis and the retinal cell surface receptor CD147 (P35613), resulting in repression of lipid synthesis. Acts as a dedicated DNA damage checkpoint protein causing cell cycle arrest at G1 and G2/M phases through two independent pathways, either via the degradation of MDM2 (Q00987) in p53-positive cells which results in increased levels of p53, leading to growth arrest and senescence through transcriptional activation of CDKN1A (P38936) or in p53-deficient cells, the complex mediates the degradation of CCND1 (P24385) resulting in G1 arrest.

Properties: The cullin protein (CUL1) acts as an assembly factor that provides a scaffold for assembly of a RING box-domain protein (RBX1), the adaptor protein (SKP1) and a substrate receptor. CUL1 consists of an N-terminal helical region that adopts a long stalk-like structure and binds the SKP1-F box protein, and a C-terminal globular domain that binds RBX1. CUL1 binds the SKP1-F box protein complex through the N-terminal portion of its first cullin repeat interacting with both SKP1 and the F-box motif

Gene Ontology: SCF ubiquitin ligase complex (GO:0019005); SCF-dependent proteasomal ubiquitin-dependent protein catabolic process (GO:0031146); ubiquitin binding (GO:0043130); ubiquitin protein ligase activity (GO:0061630)

Components:
1. RBX1 (E3 ubiquitin-protein ligase RBX1, UniProt P62877), 1 copy
2. SKP1 (S-phase kinase-associated protein 1, UniProt P63208), 1 copy
3. CUL1 (Cullin-1, UniProt Q13616), 1 copy
4. FBXO31 (F-box only protein 31, UniProt Q5XUX0), 1 copy

EC: 2.3.2.32
PDB structures: 1LDJ
Evidence: biological system reconstruction evidence based on inference from background scientific knowledge used in manual assertion (ECO:0005547)
References: PMID 36269678, PMID 34445249, PMID 15520277, PMID 35940557, PMID 26124108